Relations of Homo sapiens H4C6 in Comparative Toxicogenomics Database, through Pathway Commons
This database curates links between chemicals and genes. Its gene-to-gene pairs are inferred by rule, often only because both genes are linked to the same chemical, so the cited papers may not show a direct effect.

H4C6 has its state changed by AHCY [PMID 17698632, 18487201]; ALDH1A1 [PMID 17079450, 27793605]; ALDH1A2 [PMID 10862743, 12547725, 16166285, 16368932, 16818722, 16982809 and 4 more]; ALDH1A3 [PMID 16207763, 16836633, 17079450, 17473173, 17526768, 18831967 and 1 more]; AQP7 [PMID 11972053, 32406909]; AQP9 [PMID 11972053, 19341753, 32406909]; AS3MT [PMID 28537708, 32406909]; CES1 [PMID 15657354, 18499340]; CTSL [PMID 23968587, 32406909]; CYP26A1 [PMID 17079450, 18059332]; CYP26B1 [PMID 17079450, 29379198]; DDC [PMID 11445284, 17698632]; FLOT1 [PMID 22669515, 25895662]; FLOT2 [PMID 22669515, 25895662]; GH1 [PMID 17311540, 17324600, 17698632]; GSTO1 [PMID 16930657, 32406909]; HCAR2 [PMID 16386710, 17079450]; HCAR3 [PMID 16386710, 17079450]; HMOX1 [PMID 17079450, 21660147]; IL1B [PMID 15382119]; MTHFR [PMID 7647779, 17698632, 19646848]; OGA; PNP [PMID 12928150, 19248796, 32406909]; PPARG [PMID 17079450]; PTGDS [PMID 16386710, 17079450].
H4C6 has its state changed by PTGS1 [PMID 16386710, 17079450]; RDH10 [PMID 16982809, 17079450]; SDR16C5 [PMID 17079450, 27793605]; SELENBP1 [PMID 15964820, 29255262]; SLC28A1 [PMID 17698632, 19139132]; SLCO1B1 [PMID 16479312, 32406909]; TNF.
H4C6 is affected by 1-chloro-2,4-dinitrobenzene [PMID 29267982]; 17beta-estradiol [PMID 16489025]; 2,3,7,8-tetrachlorodibenzodioxine [PMID 16489025, 19056653]; 5-aza-2'-deoxycytidine [PMID 15657354]; 5-azacytidine [PMID 17698632]; 9-cis-retinoic acid [PMID 15964820]; Arsenic Trioxide [PMID 22521957]; N-benzyloxycarbonyl-L-leucyl-L-leucyl-L-leucinal [PMID 15857753]; Resveratrol [PMID 17257620]; Salmeterol xinafoate [PMID 15531761]; Selenium [PMID 19244175]; acetylsalicylic acid [PMID 16893520]; all-trans-retinoic acid [PMID 7501971, 16613989, 16845368, 17079450, 17185360, 17428788 and 5 more]; arsenite(3-) [PMID 32406909]; benzo[a]pyrene [PMID 27901495]; bisphenol A [PMID 29275510, 34585602]; budesonide [PMID 18951874]; butyric acid [PMID 15103026]; chloromethylisothiazolinone [PMID 29267982]; chromium(6+) [PMID 30690063]; cinnamaldehyde [PMID 29267982]; cobalt dichloride [PMID 19320972]; copper(II) sulfate [PMID 19549813]; cyclosporin A [PMID 22147139]; cylindrospermopsin [PMID 24921660].
H4C6 is affected by dexamethasone [PMID 12070353, 15382119]; dimethyl sulfoxide [PMID 15964820]; doxorubicin [PMID 29803840]; entinostat [PMID 15059916]; enzyme inhibitor [PMID 23301498]; ethyl methanesulfonate [PMID 23649840]; fluticasone [PMID 15531761]; gold molecular entity [PMID 34973136]; homocysteine [PMID 17698632]; hydrogen peroxide [PMID 18951874]; hydroquinone [PMID 23416264]; lipopolysaccharide [PMID 15382119]; methoxyacetic acid [PMID 15103026, 18199887]; methylarsonous acid [PMID 18448484, 19732783]; mocetinostat [PMID 19215824]; nickel dichloride [PMID 16522665]; nickel sulfate [PMID 22714537]; panobinostat [PMID 19215824]; potassium chromate [PMID 22714537]; progesterone [PMID 15857753]; quizartinib [PMID 34665271]; ribonucleotide; silicon dioxide [PMID 25895662]; sodium arsenite [PMID 18448484, 19732783]; theophylline [PMID 18951874].
H4C6 is affected by trichostatin A [PMID 12070353, 16009488, 16740727, 17330857, 17698632, 19503093]; valproic acid [PMID 15103026, 19924110].
H4C6 is in a complex with CCNA1; CSF2; G3BP1; MGMT; PLAUR; PTEN; PTGS2; RARB; RBP1; SLC1A2; TGM2.